MNXR149114: reaction in the MetaNetX namespace

Reaction: Iridotrial (MNXM1371972) = 7-deoxyloganetin (MNXM146113)
Not balanced or not checked.
Compounds:
- Iridotrial (MNXM1371972; chebi:5968), C10H14O3, charge 0, SMILES C[C@H]1CC[C@H](/C(C=O)=C/O)[C@@H]1C=O
- 7-deoxyloganetin (MNXM146113; chebi:76849), C11H16O4, charge 0, SMILES COC(=O)C1=CO[C@@H](O)[C@H]2[C@@H]1CC[C@@H]2C

The same reaction in each source database:
- KEGG R05090: Iridotrial <=> 7-Deoxyloganetin
